Curated chemical-gene interactions, Comparative Toxicogenomics Database
Organism: Homo sapiens

The compound results in decreased activity of protein:
- CTSD (PMID 11423908)

Interactions in context:
- the compound inhibits the reaction [AKT1 protein modified form results in increased susceptibility to Etoposide] (PMID 17699715)
- the compound inhibits the reaction [Glucosamine results in decreased expression of BCL2L1 protein] (PMID 16850161)
- [aloxistatin co-treated with the compound] inhibits the reaction [[vistusertib co-treated with Chloroquine] results in increased activity of CASP3 protein] (PMID 26853465)
- the compound inhibits the reaction [Doxorubicin results in increased expression of CASP3 protein modified form] (PMID 31226464)
- the compound inhibits the reaction [Doxorubicin results in increased expression of CASP9 protein modified form] (PMID 31226464)
- the compound inhibits the reaction [syringic acid analog results in increased secretion of CASP9 protein] (PMID 34523043)
- [aloxistatin co-treated with the compound] results in decreased expression of CTSB protein (PMID 32186374)
- [CA 074 methyl ester co-treated with the compound] results in decreased expression of CTSB protein (PMID 32186374)
- [aloxistatin co-treated with the compound] results in decreased expression of CTSD protein (PMID 32186374)
- [CA 074 methyl ester co-treated with the compound] results in decreased expression of CTSD protein (PMID 32186374)
- the compound inhibits the reaction [Glucosamine results in decreased expression of CTSD protein alternative form] (PMID 16850161)
- the compound inhibits the reaction [syringic acid analog results in increased secretion of GAPDH protein] (PMID 34523043)
- the compound inhibits the reaction [[Estradiol co-treated with Progesterone] results in decreased expression of HMGA1 mRNA] (PMID 20660070)
- the compound inhibits the reaction [[Estradiol co-treated with Progesterone] results in decreased expression of INHBA mRNA] (PMID 20660070)
- [aloxistatin co-treated with the compound] results in increased expression of LAMP2 protein (PMID 32186374)
- [CA 074 methyl ester co-treated with the compound] results in increased expression of LAMP2 protein (PMID 32186374)
- [aloxistatin co-treated with the compound] inhibits the reaction [Biological Factors deficiency results in increased degradation of MAP1LC3B protein modified form] (PMID 27635674)
- [aloxistatin co-treated with the compound] inhibits the reaction [Biological Factors deficiency results in increased lipidation of MAP1LC3B protein] (PMID 27635674)
- [aloxistatin co-treated with the compound] inhibits the reaction [Dronabinol results in increased degradation of MAP1LC3B protein modified form] (PMID 27635674)
- [aloxistatin co-treated with the compound] inhibits the reaction [Dronabinol results in increased lipidation of MAP1LC3B protein] (PMID 27635674)
- [aloxistatin co-treated with the compound] promotes the reaction [ABTL0812 results in increased expression of and results in increased lipidation of MAP1LC3B protein] (PMID 32397857)
- [aloxistatin co-treated with the compound] promotes the reaction [Brefeldin A results in increased expression of and results in increased lipidation of MAP1LC3B protein] (PMID 32397857)
- [aloxistatin co-treated with the compound] promotes the reaction [N-((1R,2S)-2-hydroxy-1-hydroxymethyl-2-(2-tridecyl-1-cyclopropenyl)ethyl)octanamide results in increased expression of and results in increased lipidation of MAP1LC3B protein] (PMID 32397857)
- [aloxistatin co-treated with the compound] results in decreased degradation of MAP1LC3B protein modified form (PMID 27635674)
- the compound promotes the reaction [BO-1051 results in increased expression of MAP1LC3B protein modified form] (PMID 21184746)
- the compound inhibits the reaction [Glucosamine results in increased cleavage of PARP1 protein] (PMID 16850161)
- [aloxistatin co-treated with the compound] results in increased expression of SQSTM1 protein (PMID 32186374)
- [CA 074 methyl ester co-treated with the compound] results in increased expression of SQSTM1 protein (PMID 32186374)
- the compound inhibits the reaction [[Estradiol co-treated with Progesterone] results in decreased expression of STC1 mRNA] (PMID 20660070)
- the compound inhibits the reaction [[Estradiol co-treated with Progesterone] results in decreased expression of TNFAIP6 mRNA] (PMID 20660070)
- the compound inhibits the reaction [Doxorubicin results in decreased expression of TOMM20 protein] (PMID 31226464)

Effects on cell and tissue processes:
- the compound inhibits the reaction [CD 437 results in increased apoptotic process], in Blood Cells, HL-60 Cells (PMID 11423908)
- the compound inhibits the reaction [Chloroquine promotes the reaction [dactolisib results in increased apoptotic process]], in Brain, Cell Line, Tumor (PMID 23151917)
- the compound inhibits the reaction [Chloroquine results in increased apoptotic process], in Brain, Cell Line, Tumor (PMID 23151917)
- the compound inhibits the reaction [dactolisib promotes the reaction [Chloroquine results in increased apoptotic process]], in Brain, Cell Line, Tumor (PMID 23151917)
- [aloxistatin co-treated with the compound] results in increased autophagosome assembly, in Neurons, Cell Line, Tumor (PMID 32186374)
- [CA 074 methyl ester co-treated with the compound] results in increased autophagosome assembly, in Neurons, Cell Line, Tumor (PMID 32186374)
- [aloxistatin co-treated with the compound] results in decreased cellular metabolic process, in Neurons, Cell Line, Tumor (PMID 32186374)
- [CA 074 methyl ester co-treated with the compound] results in decreased cellular metabolic process, in Neurons, Cell Line, Tumor (PMID 32186374)
- the compound promotes the reaction [N-Methyl-3,4-methylenedioxyamphetamine results in decreased cellular metabolic process], in Neurons, Cell Line, Tumor (PMID 32186374)
- the compound results in increased leukocyte chemotaxis, in Neutrophils (PMID 6318656)
- Rifampin inhibits the reaction [the compound results in increased leukocyte chemotaxis], in Neutrophils (PMID 6318656)
- [aloxistatin co-treated with the compound] inhibits the reaction [Dronabinol results in increased negative regulation of cell population proliferation], in Astrocytes, Cell Line, Tumor (PMID 27635674)
- the compound inhibits the reaction [syringic acid analog results in increased negative regulation of mitotic cell cycle], in MCF-7 Cells (PMID 34523043)
- the compound inhibits the reaction [Doxorubicin results in increased positive regulation of apoptotic DNA fragmentation], in Human Umbilical Vein Endothelial Cells, Cells, Cultured (PMID 31226464)
- [Cysteine Proteinase Inhibitors co-treated with the compound] inhibits the reaction [Asbestos, Serpentine results in increased positive regulation of autophagosome maturation], in Lung, Epithelial Cells, Cell Line, Tumor (PMID 24735948)
- [aloxistatin co-treated with the compound] inhibits the reaction [Biological Factors deficiency results in increased positive regulation of autophagy], in Astrocytes, Cell Line, Tumor (PMID 27635674)
- [aloxistatin co-treated with the compound] inhibits the reaction [Dronabinol results in increased positive regulation of autophagy], in Astrocytes, Cell Line, Tumor (PMID 27635674)
- the compound inhibits the reaction [syringic acid analog results in increased positive regulation of cytolysis], in MCF-7 Cells (PMID 34523043)
- the compound inhibits the reaction [Doxorubicin results in increased positive regulation of lysosomal membrane permeability], in Human Umbilical Vein Endothelial Cells, Cells, Cultured (PMID 31226464)
- the compound inhibits the reaction [Doxorubicin results in increased positive regulation of release of cytochrome c from mitochondria], in Human Umbilical Vein Endothelial Cells, Cells, Cultured (PMID 31226464)

Compound: pepstatin (MeSH C031375)
